Caption: The activation of the flavonoid biosynthesis pathway by Pseudomonas sp. strain ADAl3–4. (A) The differential expression of key genes in the flavonoid biosynthesis pathway in the Al+ADAl3–4 vs. Al–CK group. The gene names in red, upregulated genes; in green, downregulated genes; in blue, both up- and downregulated genes in the same family. The blue and red blocks in front of the gene numbers represent gene expression levels according to the color scale. The gray dotted lines and rectangles indicate downstream pathways. The same apply in Figure 6A,B. (B) RT–qPCR validation of selected genes under aluminum stress following ADAl3–4 inoculation. All data are the mean ± SE of three biological replicates, with three technical replicates per biological replicate. ACTIN was used as endogenous reference. (C) The quantification of total flavonoid content in alfalfa roots under different treatments. All data are mean ± SE of three biological replicates. Statistical significance was assessed using Student’s t-test. *, p < 0.05; **, p < 0.01, ***, p < 0.001. Abbreviations: CHS, chalcone synthase; HCT, hydroxycinnamoyl transferase; F3H, flavanone 3–hydroxylase; F3’H, flavonoid 3′–hydroxylase; FLS, flavonol synthase; ANS, anthocyanidin synthase
Paper: Pseudomonas sp. Strain ADAl3–4 Enhances Aluminum Tolerance in Alfalfa (Medicago sativa). Yiming Zhang, et al. Int J Mol Sci. 2025 May;26(10). PMC12111897, F5
Pathway figure: Activation of the flavonoid biosynthesis pathway by Pseudomonas sp
